A mathematical model
Converted automatically from a diagram. The converter did not recognize some arrows, so a reaction below may stand for an inhibition or another kind of link.

Compartments: comp_0 (size 1); Cell (size 1); Nucleus (size 1); Mitochondrium (size 1); default (size 1)

Species
- Angiotensin I
: symbol species_0; in Cell; initial 0; CHEBI:2718
- NDUFAF1: symbol species_1; in default; initial 0; Ensembl ENSG00000137806
- be65d: symbol species_2; in Cell; initial 0
- Angiotensin II
: symbol species_3; in Cell; initial 0; CHEBI:2719
- TERF2IP: symbol species_4; in default; initial 0; Ensembl ENSG00000166848
- NDUFAF2: symbol species_5; in default; initial 0; Ensembl ENSG00000164182
- ACAD9: symbol species_6; in default; initial 0; Ensembl ENSG00000177646
- Mitochondrial CIII assembly
: symbol species_7; in Mitochondrium; initial 0
- Angiotensin (1-7)
: symbol species_8; in Cell; initial 0; CHEBI:55438
- IL-6
: symbol species_9; in Cell; initial 0; UniProt P05231 IL6
- TMEM173: symbol species_10; in Cell; initial 0; UniProt Q86WV6 STING1
- PGC1: symbol species_11; in Cell; initial 0; CHEBI:15546
- Electron Transport Chain (OXPHOS)
: symbol species_12; in Mitochondrium; initial 0
- ee5e1: symbol species_13; in Mitochondrium; initial 0
- TERF2: symbol species_14; in default; initial 0; Ensembl ENSG00000132604
- Autophagy: symbol species_15; in Mitochondrium; initial 0
- NF-kB: symbol species_16; in Cell; initial 0; Ensembl ENSG00000109320
- ACE2: symbol species_17; in Cell; initial 0; UniProt Q9BYF1 ACE2
- ECSIT: symbol species_18; in default; initial 0; Ensembl ENSG00000130159
- Angiotensin-(1-9)
: symbol species_19; in Cell; initial 0; CHEBI:80128
- TRAF3: symbol species_20; in default; initial 0; Ensembl ENSG00000131323
- MtROS
: symbol species_21; in Cell; initial 0; CHEBI:26523
- b76eb: symbol species_22; in Mitochondrium; initial 0
- RIG-I: symbol species_23; in Cell; initial 0; UniProt 095786
- IL-1β: symbol species_24; in Cell; initial 0; CHEBI:138181
- TOMM70: symbol species_25; in default; initial 0; Ensembl ENSG00000154174
- NSP7: symbol species_26; in Mitochondrium; initial 0; UniProt P0DTD1 rep
- PHB1: symbol species_27; in Mitochondrium; initial 0; UniProt P35232 PHB1
- BCS1KL: symbol species_28; in Mitochondrium; initial 0; Ensembl ENSG00000074582
- NOX1: symbol species_29; in Cell; initial 0; UniProt Q9Y5S8 NOX1
- p90rsk: symbol species_30; in Cell; initial 0; UniProt E9PGT3
- ORF9b: symbol species_31; in Cell; initial 0; UniProt P0DTD2
- NFIP2	: symbol species_32; in Mitochondrium; initial 0; UniProt Q9NV92 NDFIP2
- NSP2: symbol species_33; in Mitochondrium; initial 0
- TRAF6: symbol species_34; in default; initial 0; Ensembl ENSG00000175104
- ACE: symbol species_35; in Cell; initial 0; UniProt P12821 ACE
- NLRP3: symbol species_36; in Mitochondrium; initial 0; Ensembl ENSG00000162711
- IL-18
: symbol species_37; in Cell; initial 0; UniProt Q14116 IL18
- Telomere Shortening: symbol species_38; in Nucleus; initial 0
- Interleukin-1 Induced Activation of NF-kappa-B: symbol species_39; in Cell; initial 0
- NLRX1: symbol species_40; in Mitochondrium; initial 0; Ensembl ENSG00000160703
- AGT: symbol species_41; in default; initial 0; UniProt P01019 AGT
- ORF9c: symbol species_42; in Mitochondrium; initial 0; UniProt P0DTD3
- DNA damage : symbol species_43; in Nucleus; initial 0
- Glycolysis
: symbol species_44; in Cell; initial 0
- Oxidative Stress Induced Senescence 

: symbol species_45; in Cell; initial 0
- SIRT6: symbol species_46; in Cell; initial 0; Ensembl ENSG00000077463
- MAVS: symbol species_47; in default; initial 0; Ensembl ENSG00000088888
- Mitophagy: symbol species_48; in Cell; initial 0
- TNF: symbol species_49; in Cell; initial 0; UniProt Q5STB3
- SARS-CoV-2: symbol species_50; in comp_0; initial 0
- Renin: symbol species_51; in default; initial 0; UniProt P00797 REN

Reactions
1. d06b6 (biochemical reaction): ORF9c => BCS1KL
2. id3af31a4d (catalysis): DNA damage  => Telomere Shortening
3. idbe3163f9 (biochemical reaction): b76eb => Electron Transport Chain (OXPHOS)

4. id52dc53bc (catalysis): MtROS
 => SIRT6
5. id7049c289 (biochemical reaction): NSP7 => NDUFAF1
6. b6364: Oxidative Stress Induced Senescence 

 => Glycolysis

7. e429c (biochemical reaction): ORF9c => NLRX1
8. id913949d: IL-1β => Oxidative Stress Induced Senescence 


9. id7cbf67de (catalysis): SARS-CoV-2 => NSP7
10. d0900: ORF9b => ee5e1
11. da006 (biochemical reaction): BCS1KL => Mitochondrial CIII assembly

12. f04d6: Oxidative Stress Induced Senescence 

 => IL-18

13. id79cbd05b (biochemical reaction): Angiotensin I
 => Angiotensin II

   catalyst: ACE
14. idc6954bf4: Angiotensin II
 => NOX1
15. b0dde: IL-6
 => Oxidative Stress Induced Senescence 


16. id28bcbf85 (catalysis): MtROS
 => NLRP3
17. cb11b (catalysis): SARS-CoV-2 => ORF9c
18. b6d50 (catalysis): SARS-CoV-2 => ORF9b
19. idf8525524: NLRX1 => MAVS
20. fd576 (biochemical reaction): RIG-I => MAVS
21. id44305b67 (catalysis): MtROS
 => DNA damage 
22. d7dbe (biochemical reaction): NLRX1 => Interleukin-1 Induced Activation of NF-kappa-B
23. id26e7a2f3 (biochemical reaction): Angiotensin-(1-9)
 => Angiotensin (1-7)

   catalyst: ACE
24. dda33: NLRP3 => IL-6

25. da78c: NLRP3 => IL-18

26. b83a4: Mitophagy => MtROS

27. e3723 (biochemical reaction): ORF9c => b76eb
28. d7833: NF-kB => IL-18

29. id1e968632 (biochemical reaction): NOX1 => MtROS

30. id7a479baf: NF-kB => IL-1β
31. id45396a60 (catalysis): MtROS
 => p90rsk
32. id9b5756f8 (biochemical reaction): Renin => AGT
33. id325de778: SIRT6 => Oxidative Stress Induced Senescence 


34. a58b9: NSP2 => PHB1
35. e324b: NF-kB => IL-6

36. d63af: Glycolysis
 => PGC1
37. idf6bcab9: be65d => Telomere Shortening
38. b5390: PGC1 => Mitophagy
39. id3ab0f959 (biochemical reaction): AGT => Angiotensin I

40. id7b94a6c7: NSP7 => ORF9c
41. idf8f71e9d (catalysis): Telomere Shortening => Oxidative Stress Induced Senescence 


42. idc98f1361 (biochemical reaction): Angiotensin II
 => Angiotensin (1-7)

   catalyst: ACE2
43. b39ec: ee5e1 => TNF
44. e6a1c: NLRP3 => IL-1β
45. d847c (catalysis): SARS-CoV-2 => RIG-I
46. d8370 (catalysis): SARS-CoV-2 => NSP2
47. fdcb5 (biochemical reaction): PHB1 => MAVS
48. id366a93e (biochemical reaction): Angiotensin II
 => TMEM173
49. idb3806263: p90rsk => be65d
50. id99e144ce: Oxidative Stress Induced Senescence 

 => IL-1β
51. id8344ac6b: NLRP3 => TNF
52. idcb334d8c: p90rsk => NF-kB
53. d2abf: NFIP2	 => MAVS
54. f9ee2: NF-kB => TNF
55. f10e3: IL-18
 => Oxidative Stress Induced Senescence 


56. id24383e16: NLRX1 => TMEM173
57. afa2c: Oxidative Stress Induced Senescence 

 => IL-6

58. a8a74: TNF => Oxidative Stress Induced Senescence 


59. bb755: Oxidative Stress Induced Senescence 

 => TNF
60. idd4e061d7 (biochemical reaction): Angiotensin I
 => Angiotensin-(1-9)

   catalyst: ACE2
61. ad3b1 (biochemical reaction): NLRX1 => Autophagy
62. id226617f6 (catalysis): Electron Transport Chain (OXPHOS)
 => MtROS

63. fdbc9 (biochemical reaction): Mitochondrial CIII assembly
 => Electron Transport Chain (OXPHOS)


This is WP5183 (SBML model, repository wikipathways/SARS-CoV-2-WikiPathways).



Long COVID-19 (Coronavirus disease) ranges from lingering symptoms 6-12 months after contracting COVID-19 to severe implications caused by the virus. To understand the (molecular) mechanisms underlying Long COVID-19 and the potential role of chronic oxidative stress, this pathway concisely visualises mitochondrial hijacking by SARS-COV-2 leading to pro-senescent mitochondrial dysfunction and inflammation.
[-:-] Unknown node in line: BiopaxRef [-:-] Unknown node in line: BiopaxRef [STIMULATION:id7a479baf] Invalid interaction type. [STIMULATION:f10e3] Invalid interaction type. [STIMULATION:f04d6] Invalid interaction type. [STIMULATION:e324b] Invalid interaction type. [STIMULATION:id913949d] Invalid interaction type. [STIMULATION:b39ec] Invalid interaction type. [STIMULATION:id45396a60] Invalid interaction type. [STIMULATION:idc6954bf4] Invalid interaction type. [STIMULATION:id8344ac6b] Invalid interaction type. [STIMULATION:f9ee2] Invalid interaction type. [STIMULATION:da78c] Invalid interaction type. [STIMULATION:dda33] Invalid interaction type. [STIMULATION:idf6bcab9] Invalid interaction type. [STIMULATION:idf8f71e9d] Invalid interaction type. [STIMULATION:bb755] Invalid interaction type. [STIMULATION:id7b94a6c7] Invalid interaction type. [STIMULATION:e6a1c] Invalid interaction type. [STIMULATION:afa2c] Invalid interaction type. [STIMULATION:id3af31a4d] Invalid interaction type. [STIMULATION:id226617f6] Invalid interaction type. [STIMULATION:a8a74] Invalid interaction type. [STIMULATION:b6364] Invalid interaction type. [STIMULATION:idb3806263] Invalid interaction type. [STIMULATION:id44305b67] Invalid interaction type. [STIMULATION:b0dde] Invalid interaction type. [STIMULATION:id99e144ce] Invalid interaction type. [STIMULATION:id28bcbf85] Invalid interaction type. [STIMULATION:b83a4] Invalid interaction type. [STIMULATION:idcb334d8c] Invalid interaction type. [STIMULATION:id52dc53bc] Invalid interaction type. [STIMULATION:d7833] Invalid interaction type. [:ca7bc] OVAL cannot be part of a complex. Skipping. [:aba07] OVAL cannot be part of a complex. Skipping. [:a0543] OVAL cannot be part of a complex. Skipping. [:a9f34] OVAL cannot be part of a complex. Skipping. [:d214d] OVAL cannot be part of a complex. Skipping. [:ccff9] OVAL cannot be part of a complex. Skipping. [:d76f6] OVAL cannot be part of a complex. Skipping. [:f52e7] OVAL cannot be part of a complex. Skipping. [:dad2f] OVAL cannot be part of a complex. Skipping. [:eb8e2] OVAL cannot be part of a complex. Skipping. [:bba69] OVAL cannot be part of a complex. Skipping. [:b7086] OVAL cannot be part of a complex. Skipping. [:baff3] OVAL cannot be part of a complex. Skipping. [:a1a81] OVAL cannot be part of a complex. Skipping. [:fb181] OVAL cannot be part of a complex. Skipping. [:acf3f] OVAL cannot be part of a complex. Skipping. [:db8a9] OVAL cannot be part of a complex. Skipping. [:a3197] OVAL cannot be part of a complex. Skipping. [:afcc9] OVAL cannot be part of a complex. Skipping. [:cc431] OVAL cannot be part of a complex. Skipping. [:fb2e2] OVAL cannot be part of a complex. Skipping. [:c98c4] OVAL cannot be part of a complex. Skipping. [:dfe53] OVAL cannot be part of a complex. Skipping. [:a6743] OVAL cannot be part of a complex. Skipping. [:bb591] OVAL cannot be part of a complex. Skipping. [:ba947] OVAL cannot be part of a complex. Skipping. [:f0a7c] OVAL cannot be part of a complex. Skipping. [:cd461] OVAL cannot be part of a complex. Skipping. [:c88e3] OVAL cannot be part of a complex. Skipping. [:d2be3] OVAL cannot be part of a complex. Skipping. [:b9c0a] OVAL cannot be part of a complex. Skipping. [:f2f6e] OVAL cannot be part of a complex. Skipping. [:bb64c] OVAL cannot be part of a complex. Skipping. [:aed35] OVAL cannot be part of a complex. Skipping. [:ea4fc] OVAL cannot be part of a complex. Skipping. [:c5e7e] OVAL cannot be part of a complex. Skipping. [:e79bd] OVAL cannot be part of a complex. Skipping. [:cf2bf] OVAL cannot be part of a complex. Skipping. [:d8af0] OVAL cannot be part of a complex. Skipping. [Complex:d4ebb] Empty element is invalid [Complex:f01e7] Empty element is invalid [Complex:f2a01] Empty element is invalid